The Synthetic Anisotropic Ligand-responsive NanoPore (SAL-NP) Family (TC 1.D.135)

Transporter Classification Database family. Class 1: Channels/Pores; subclass 1.D: Non-Ribosomally Synthesized Channels.

The Synthetic Anisotropic Ligand-responsive NanoPore (SAL-NP) Family Muraoka et al. 2020 have designed and synthesized organic, anisotropic, ligand-responsive, multipass, transmembrane ion channels. A non-symmetrical molecular structure allowed oriented insertion of the synthetic amphiphile into a bilayer by addition to a pre-formed membrane. Complexation with a ligand prompts ion transport by forming a supramolecular channel, and removal of the ligand inactivates the transport function. Biomimetic regulation of the synthetic channel by agonistic and antagonistic ligands was demonstrated, not only in an artificial membrane but also in the biological membrane of a living cell (Muraoka et al. 2020).